Organism: Homo sapiens
Category: Metabolite Pathway / Drug Action

Description
Lansoprazole, sold as Prevacid, is a proton pump inhibitor (PPI) class drug that suppresses the final step in gastric acid production. In this pathway, lansoprazole is taken orally and is oxidized in the stomach to form the active metabolite of lansoprazole. This active metabolite then binds covalently to the potassium-transporting ATPase protein subunits, found at the secretory surface of the gastric parietal cell, preventing any stimulus. Because the drug binds covalently, its effects are dose-dependent and last much longer than similar drugs that bind to the protein non-covalently. This is because additional ATPase enzymes must be created to replace the ones covalently bound by pantoprazole. Lansoprazole is used to manage gastroesophageal reflux disease, to prevent stomach ulcers, and can be used to help treat the effects of a H. pylori infection.

Reactions and transport
1. Transport: Chloride ion [Cytosol] => Chloride ion [Extracellular Space]; transporter: Chloride intracellular channel protein 2 (CLIC2)
2. Adenosine triphosphate [Cytoplasm] + Water [Cytoplasm] + Hydrogen Ion [Cytoplasm] + Potassium [Extracellular Space] => Adenosine diphosphate [Cytoplasm] + Phosphate [Cytoplasm] + Hydrogen Ion [Extracellular Space] + Potassium [Cytoplasm]; enzyme: H(+)/K(+) ATPase subunit (ATP4B, ATP4A) in Cell Membrane; EC 3.6.3.10
3. Hydrogen Ion + Lansoprazole => Active Metabolite of Lansoprazole; in Cytoplasm
4. Carbon dioxide + Water => Hydrogen Ion + Hydrogen carbonate; enzyme: Carbonic anhydrase 1 (CA1); EC 4.2.1.1; in Cytoplasm
5. Transport: Hydrogen carbonate [Cytoplasm] => Hydrogen carbonate

Regulation
Inhibition (-): Active Metabolite of Lansoprazole inhibition of Gastric H(+)/K(+) ATPase subunit; Active Metabolite of Lansoprazole; H(+)/K(+) ATPase subunit (ATP4B, ATP4A) [Cell Membrane]
Activation (+): Histamine H2 receptor (HRH2) [Cell Membrane]; Histamine Activation of Histamine H2 Receptor; Histamine [Cell Membrane]
Activation (+): Gastrin Activation of Gastrin/cholecystokinin type B receptor; Gastrin/cholecystokinin type B receptor (CCKBR) [Cell Membrane]; Gastrin (GAST) [Cell Membrane]
Activation (+): H(+)/K(+) ATPase subunit (ATP4B, ATP4A); G-Protein Signaling Cascade; Gastrin/cholecystokinin type B receptor (CCKBR)
Inhibition (-): Somatostatin receptor type 4 (SSTR4); Somatostatin inhibition of Somatostatin receptor type 4; Somatostatin (SST)
Activation (+): Muscarinic acetylcholine receptor M3 (CHRM3); Acetylcholine; Acetylcholine activation of Muscarinic acetylcholine receptor M3

Linked pathways
Histamine Activation of Histamine H2 Receptor; Gastrin Activation of Gastrin/cholecystokinin type B receptor; Somatostatin inhibition of Somatostatin receptor type 4; Acetylcholine activation of Muscarinic acetylcholine receptor M3; G-Protein Signaling Cascade (SMP0000751) via H(+)/K(+) ATPase subunit, Muscarinic acetylcholine receptor M3, Histamine H2 receptor; Active Metabolite of Lansoprazole inhibition of Gastric H(+)/K(+) ATPase subunit

Proteins
Potassium-transporting ATPase subunit beta (ATP4B, P51164); Potassium-transporting ATPase alpha chain 1 (ATP4A, P20648); Chloride intracellular channel protein 2 (CLIC2, O15247); Somatostatin receptor type 4 (SSTR4, P31391); Gastrin (GAST, P01350); Muscarinic acetylcholine receptor M3 (CHRM3, P20309); Histamine H2 receptor (HRH2, P25021); Gastrin/cholecystokinin type B receptor (CCKBR, P32239); Somatostatin (SST, P61278); Carbonic anhydrase 1 (CA1, P00915)

Metabolites
Acetylcholine; Active Metabolite of Lansoprazole; Adenosine diphosphate; Adenosine triphosphate; Carbon dioxide; Chloride ion; Histamine; Hydrogen Ion; Hydrogen carbonate; Lansoprazole; Phosphate; Potassium; Water

References
PMID 10963283, PMID 9279507, PMID 11693467, PMID 1656976, PMID 15057823, PMID 15489334, PMID 2160952, PMID 2176086, PMID 15057824

Pathway: Lansoprazole Action Pathway (old) (SMP0000227, PW000317)